LEIVAR_SSTF-C3_WT-R1-WT-RC-PIFQ-D/WT-D_UP
Arabidopsis thaliana, PlantGSEA

Induced SSTF Class 3 genes that are Induced in WT-R1, WT-Rc and/or pifq-D relative to WT-D.  (Dataset3 PubmedID:19920208)

Collection: Literature

Genes (231):
CYTC-2, DAW1, AT5G03230, AT3G30460, AT2G21560, MYB96, AT1G73480, HAB1, ABC1, AT3G57540, PUB9, UGT84A2, AT4G27657, AT5G53500, MAN7, AO, AT1G71710, AT3G24840, HSFA6B, AT3G17800, AT4G15660, MAX2, SRT2, RAP2.7, AT5G15190,
AT1G76210, PRR7, AT2G46420, AT5G37550, AT1G77280, DREB2A, CM1, AT1G33110, AT4G35660, AT4G16750, CGA1, AT1G32690, AT5G58750, AT3G57010, CYP94B3, PK1, PHT4;5, HAT9, AT5G20840, AT2G28320, BBX29, AT5G19970, XTH32, AT1G70420, GTR1,
MYBR1, AT2G41000, AT4G38060, RHL41, COP1, AT4G30470, AT4G15700, AT4G15630, AIRP1, MLO11, AT4G29950, AT5G56240, AT5G19850, AT4G15690, AT2G41870, TCP9, AT1G13670, MIPS2, MES16, AT1G18660, MYB13, P5CS1, ARR9, AT3G49210, AT5G24460,
AT3G21390, AT5G62130, AT5G64780, SEP2, AT3G23530, ECT8, CYP82F1, RR10, AT3G57830, AT1G27120, BBX19, PAP17, AT3G44450, AT5G52660, TIFY7, APRL6, AT5G04830, CLC-B, AT2G03240, MAPKKK14, BT5, BMY3, AT4G12000, SKP2A, BEL10,
OFP13, HB-7, GBF2, SPA4, CPC, AT5G41400, GSTU5, SWEET17, AFP2, AT5G43260, AT5G15950, CYP72A15, RVE2, IQD12, ZAT, AT3G15470, AT1G65560, TMAC2, AT1G76570, AT3G16350, bHLH34, AT5G12010, ABF4, MYB49, AT2G33710,
AT5G02280, AT3G59710, MYB111, HSP70, AT1G13970, BLH1, AT1G73660, SPPA, DIN9, DDB2, CYP711A1, cPT4, AT4G24790, CPUORF47, CDF2, AUF1, MBF1C, AT1G20890, GA2OX2, AT5G63380, AT3G46450, SPS1, AT2G25450, scpl10, CSLG3,
CYP71B2, VAR1, NAC032, CIPK21, BAM1, AT1G20070, FC1, ANT1, AT3G16800, RHA1B, OBP4, AT4G28290, DREB1A, MYB74, SBH1, GA2OX8, ARFB1A, AT4G36500, PPCK1, AT1G80130, ABF3, AT2G42490, AT3G07700, EXO70H4, AIRP2,
MYB61, GI, AT1G66330, AT1G78070, G-TMT, AT4G19450, AT4G17840, PSK3, GNC, ABS2, 5PTase12, RHA2A, ACHT4, AT5G44530, TPK2, LHCB4.3, SAHH2, UNE10, SIP1, SDHAF2, ATBETAFRUCT4, AT1G61890, CXE5, AT3G15090, ASG4,
HSFC1, AT1G55960, AT2G39560, PKS1, AT5G59050, AT2G46670, CP1, MPK5, CXE13, AT4G15680, HAI1, AT4G25830, AT5G15910, PP2CA, AT3G24750, FLA15, HVA22D, AT2G33250, NUDX19, AT1G06690, DOGT1, ZAT6, PMI1, AT1G72240, EP3,
HB5, MYB4, MYB3, AT1G68440, AFP1, ATGA2OX1
